Pathway figure: Activated AXL Protects Against Hepatic Ischemia-reperfusion Injury by Upregulating SOCS-1 Expression
Paper: Activated AXL Protects Against Hepatic Ischemia-reperfusion Injury by Upregulating SOCS-1 Expression. Zhen Wang, et al. Transplantation. 2022 Jul;106(7):1351-1364. PMC9213082, F8
Candidate Homo sapiens genes, from OCR of the figure and alias matching: GAS6, AXL, SOCS1, TLR4, MYD88, TRAF6

Caption: Activated AXL protects against hepatic ischemia-reperfusion injury by upregulating SOCS-1 expression. Activated AXL exerts a protective effect against hepatic I/R injury through SOCS-1-TLR4/MYD88/NF-κB signaling pathway. AXL, AXL receptor tyrosine kinase; Gas6, growth arrest-specific protein 6; I/R, ischemia/reperfusion; MYD88, myeloid differentiation factor-88; NF-κB, nuclear factor kappa-B; SOCS, suppressor of cytokine signaling protein; TLR4, toll-like receptor 4; TRAF6, tumor necrosis factor receptor–associated factor 6.
